Relations of Homo sapiens LMF2 in Comparative Toxicogenomics Database, through Pathway Commons
This database curates links between chemicals and genes. Its gene-to-gene pairs are inferred by rule, often only because both genes are linked to the same chemical, so the cited papers may not show a direct effect.

LMF2 is affected by CGP 52608 [PMID 28238834]; aristolochic acid A [PMID 33212167]; bisphenol A [PMID 29275510, 30816183, 34947998]; butan-1-ol [PMID 29432896]; ivermectin [PMID 32959892]; ozone [PMID 35430440]; perfluorooctanoic acid [PMID 26879310]; sodium arsenite [PMID 33939924]; temozolomide [PMID 31758290]; valproic acid [PMID 29154799].
LMF2 is in a complex with CAPRIN1; RORA.